Central role of Beta-catenin in Wnt signaling and the cadherin complex
Convergence of Wnt, β-Catenin, and Cadherin Pathways. W. James Nelson, et al. Science. ;303(5663):1483-1487. PMC3372896, F1

The central role of β-catenin in Wnt signaling and the cadherin complex. β-Catenin exists in a cadherin-bound form that regulates adhesion; in a complex with axin, APC, and GSK-3β, where it is phosphorylated and targeted for degradation by β-TrCP; or in the nucleus with TCF/LEF transcription factors. Wnt signaling, proceeding through Frizzled and Arrow–LRP-5/6, activates Dishevelled (Dsh), which results in uncoupling β-catenin from the degradation pathway and its entry into the nucleus, where it interacts with TCF/LEF to control transcription. Wnt protein can also interact with the Derailed receptor to control axon path-finding. The Wnt pathway is also subject to extensive regulation and feedback control by extracellular factors that bind Wnt [Wnt inhibitory factor (WIF) and Frizzled-related protein (FRP)] or the coreceptor LRP (Dickkopf). The insert displays possible levels of interactions between Wnt signaling and cadherin-mediated adhesion (dotted lines) and the central role of β-catenin in both processes that are the focus of the review.

Candidate Homo sapiens genes, from OCR of the figure and alias matching: CTNNB1, LRP6, LRP5, GSK3B, APC, TEF
